Curated chemical-gene interactions, Comparative Toxicogenomics Database
Organism: Rattus norvegicus

The compound results in decreased expression of mRNA:
- Mir185, Mir296, Mir330, Mir34c, Mir433, Mir434, Mir484 (PMID 22112502)

Compound: Penicillin V (MeSH D010404)
